Vitamin B6 metabolism in Rothia mucilaginosa ATCC 25296
Subsystem of iRM23NL: Genome-scale metabolic model of Rothia mucilaginosa DSM20746 (BioModels MODEL2310240001), a genome-scale metabolic model of Rothia mucilaginosa ATCC 25296. It holds 4 reactions and 2 genes.

- D-Erythrose 4-phosphate + H2O + NAD+ <=> 4-Phospho-D-erythronate + 2 H+ + NADH in the cytosol. Erythrose 4-phosphate dehydrogenase (EC 1.2.1.72), encoded by gap [ROTMU0001_RS08050]. Rhea 12056, 12057; KEGG R01825; MetaNetX MNXR97842.
- 4-Phospho-D-erythronate + NAD+ <=> H+ + NADH + 2-Oxo-3-hydroxy-4-phosphobutanoate in the cytosol. Erythronate 4-phosphate (4per) dehydrogenase (EC 1.1.1.290), no gene assigned. Rhea 18829, 18830; KEGG R04210; MetaNetX MNXR102495.
- ATP + Pyridoxal => ADP + H+ + Pyridoxal 5'-phosphate in the cytosol. Pyridoxal kinase (EC 2.7.1.35), no gene assigned. Rhea 10224, 10225; KEGG R00174; MetaNetX MNXR103361.
- H2O + Pyridoxal 5'-phosphate => Phosphate + Pyridoxal in the cytosol. Pyridoxal 5-phosphate phosphatase (EC 3.1.3.74), encoded by ROTMU0001_RS02465. Rhea 20533, 20534; KEGG R00173; MetaNetX MNXR103368.

Genes: gap, ROTMU0001_RS02465